fucoidan
Mus musculus, Comparative Toxicogenomics Database, MeSH C007789

Interactions in context:
- fucoidan inhibits the reaction [Indomethacin results in increased activity of MPO protein] (PMID 15138204)
- fucoidan inhibits the reaction [Nanotubes, Carbon inhibits the reaction [endotoxin, Escherichia coli results in increased expression of PTGS2 protein]] (PMID 17709331)

Effects on cell and tissue processes:
- fucoidan results in increased negative regulation of cell population proliferation, in 3T3 Cells (PMID 20589741)
